3,5,7,9,11-pentaoxododecanoyl-[ACP] (cpd43056) in ModelSEED biochemistry

Formed in:
- Acetyl-CoA + 5 H+ + 5 Malonyl-CoA + ACP <=> 6 CoA + 5 CO2 + 3,5,7,9,11-pentaoxododecanoyl-[ACP] (rxn55697)
Consumed in:
- 3,5,7,9,11-pentaoxododecanoyl-[ACP] <=> H2O + ACP + 6,8-dihydroxy-3-(2-oxopropyl)-isocoumarin (rxn55699)